Organism: Homo sapiens

Regulation collected from pathway and interaction resources:
- PRKACA (cAMP-dependent protein kinase catalytic subunit alpha) activates [this gene product] [PhosphoSite, SIGNOR, iPTMnet; PMID 1322891, 2844809, 20937870]
- CAMK2A (Calcium/calmodulin-dependent protein kinase type II subunit alpha) activates [this gene product] [SIGNOR; PMID 20937870]
- CSNK2A1 (Casein kinase II subunit alpha) activates [this gene product] [SIGNOR; PMID 20937870]
- CSNK2B (Casein kinase II subunit beta) activates [this gene product] [SIGNOR; PMID 20937870]
- Signalling regulators without a cited paper, each activates [this gene product]: CNR1 [Wang]; STAC3 [KEGG-MEDICUS]
- Signalling regulators without a cited paper, each inhibits [this gene product]: STX1A [Wang]
- Transcription factors without a cited paper, each induces transcription of [this gene product]: CREB1, GATA2 [TFactS]
- Phosphorylation at Ser687 by PRKACA [KEA; PMID 2844809]
- Phosphorylation at Ser1575 by CAMK2A [SIGNOR; PMID 20937870]; CSNK2B [SIGNOR; PMID 20937870]; PRKACA [SIGNOR; PMID 20937870]; CSNK2A1 [SIGNOR; PMID 20937870]
- Phosphorylation at Ser1617 by PRKACA [KEA; PMID 2844809]
- Phosphorylation at Ser1757 by PRKACA [KEA; PMID 1322891]
- Phosphorylation at Ser1854 by PRKACA [KEA; PMID 1322891]
- Binding partners, no direction known: CALM1 [ELM, HINT; PMID 19473981]; RYR1 [HPRD, Wang; PMID 12496092, 9199552]

Intercellular roles and location: intracellular, ion channel, peripheral, plasma membrane, receptor, transmembrane, transporter

Target: CACNA1S
Identifier: Q13698
Protein name: Voltage-dependent L-type calcium channel subunit alpha-1S